Ortholog: flagellar biosynthesis protein FliP
KEGG ortholog K02419
Symbol: fliP

[Pathways]
- Flagellar assembly (map02040)

[Functional classification]
- KEGG Orthology (KO) > Brite Hierarchies > Protein families: signaling and cellular processes > Secretion system
- KEGG Orthology (KO) > Brite Hierarchies > Protein families: signaling and cellular processes > Bacterial motility proteins
- Secretion system > Type III secretion system > Flagellar export apparatus
- Bacterial motility proteins > Flagellar system > Flagellar assembly proteins > Type-III secretion

[Genes in model organisms]
- Escherichia coli K-12 MG1655: fliP
- Bacillus subtilis subsp. subtilis 168: fliP
- Pseudomonas aeruginosa PAO1: fliP

[Cross-references]
- COG: COG1338
- TC: 3.A.6.2

[References]
- Ohnishi K et al. The FliO, FliP, FliQ, and FliR proteins of Salmonella typhimurium: putative components for flagellar assembly. J Bacteriol 179:6092-9 (1997) PMID:9324257
